Reaction: NADH + H+ + Glyceraldehyde <-> NAD+ + Glycerol (SABIO-RK)

Candida intermedia: aldehyde reductase (EC 1.1.1.21). Source: Multiple forms of xylose reductase in Candida intermedia: comparison of their functional properties using quantitative structure-activity relationships, steady-state kinetic analysis, and pH studies (PMID 14690376).
  - Glyceraldehyde + NADH + H+ => NAD+ + Glycerol; rate law Michaelis-Menten; pH 7, 25 °C; concentration(NADH) 0.00022 M, Km(Glyceraldehyde) 0.002425 M, kcat/Km(Glyceraldehyde) 5800 M^-1 s^-1, kcat 14.1 s^-1
Candida tenuis: aldehyde reductase (EC 1.1.1.21). Source: Structural and functional properties of aldose xylose reductase from the D-xylose-metabolizing yeast Candida tenuis (PMID 11306077).
  - H+ + NADH + Glyceraldehyde => NAD+ + Glycerol; pH 7, 25 °C; kcat 15.5 s^-1, kcat/Km(Glyceraldehyde) 7750 M^-1 s^-1, Km(Glyceraldehyde) 0.002 M, concentration(NADH) 0.00022 M
Clostridium butyricum: 1,3-propanediol dehydrogenase (EC 1.1.1.202), dhaT (Q8GEZ6). Source: Separation and characterization of the 1,3-propanediol and glycerol dehydrogenase activities from Clostridium butyricum E5 wild-type and mutant D (PMID 11412332).
  - Glyceraldehyde + H+ + NADH => Glycerol + NAD+
  - NADH + H+ + Glyceraldehyde => Glycerol + NAD+
  values for mutant, pH 9.1, 37.0 °C: Km(NADH) 0.00032 M, Km(Glyceraldehyde) 0.00227 M
Escherichia coli: With NAD(+) or NADP(+) as acceptor (EC 1.1.1), ydjG (P77256). Source: Identification of a novel NADH-specific aldo-keto reductase using sequence and structural homologies (PMID 16813561).
  - Glyceraldehyde + NADH => NAD+ + Glycerol; rate law Substrate inhibition; recombinant; pH 7, 25 °C; Km(Glyceraldehyde) 0.363 ± 0.035 M, kcat 2 ± 0.08 s^-1
  - Glyceraldehyde + NADH => NAD+ + Glycerol
Homo sapiens: alcohol dehydrogenase (NADP+) (EC 1.1.1.2), AKR1A1 (P14550). Source: Purification and properties of aldehyde reductases from human placenta (PMID 3890957).
  - NADH + H+ + Glyceraldehyde => Glycerol + NAD+; tissue placenta; pH 5.3, 37 °C; concentration(NADH) 0.0001 M, Km(NADH) 0.00222 M, concentration(Glyceraldehyde) 0.02 M
Homo sapiens: aldehyde reductase (EC 1.1.1.21). Source: Purification and characterization of human testis aldose and aldehyde reductase (PMID 1901806).
  - H+ + NADH + Glyceraldehyde => Glycerol + NAD+; tissue testis; Km(NADH) 0.00025 ± 1e-05 M, concentration(Glyceraldehyde) 0.003 M
Sus scrofa: aldehyde reductase (EC 1.1.1.21), AKR1B1 (P80276). Source: Pig muscle aldehyde reductase. Identity of pig muscle aldehyde reductase with pig lens aldose reductase and with the low Km aldehyde reductase of pig brain and pig kidney (PMID 6339488).
  - Glyceraldehyde + NADH + H+ => Glycerol + NAD+; tissue muscle; recombinant; pH 6.5, 30 °C; Km(NADH) 0.0012 ± 0.0002 M, Km(Glyceraldehyde) 0.0028 ± 0.0003 M, concentration(Glyceraldehyde) 0.03 M, kcat 8.9 s^-1, kcat/Km(Glyceraldehyde) 3900 M^-1 s^-1
Thermotoga maritima: With NAD(+) or NADP(+) as acceptor (EC 1.1.1), TM_1743 (Q9X265). Source: Identification of a novel NADH-specific aldo-keto reductase using sequence and structural homologies (PMID 16813561).
  - Glyceraldehyde + NADH => NAD+ + Glycerol; rate law Substrate inhibition; recombinant; pH 7, 25 °C; kcat 3.3 ± 0.16 s^-1, Km(NADH) 2.6e-05 ± 5.8e-06 M
  - NADH + Glyceraldehyde => NAD+ + Glycerol; rate law Substrate inhibition; recombinant; pH 7, 25 °C; kcat 4 ± 2 s^-1, Km(Glyceraldehyde) 0.052 ± 0.02 M
  - Glyceraldehyde + NADH => NAD+ + Glycerol